Pathway figure: Putative pathway for saxitoxin biosynthesis in cyanobacteria
Paper: Biosynthesis of Saxitoxin in Marine Dinoflagellates: An Omics Perspective. Muhamad Afiq Akbar, et al. Mar Drugs. 2020 Feb;18(2):103. PMC7073992, F2

Caption: Putative pathway for saxitoxin biosynthesis in cyanobacteria. Proposed reactions are based on bioinformatics prediction incorporated from several studies [,,]. A black box indicates a saxitoxin parent compound, and a blue box indicates selected saxitoxin analogues. Biosynthetic enzymes are highlighted in yellow circles.
